rhcgb (ZFIN:ZDB-GENE-040426-2595)
GO-CAM causal activity model. Organism: Danio rerio.

Annotated activities:
- rhcgb acts causally upstream of or within ammonium transmembrane transport [mutant phenotype: PMID 21993530]
- rhcgb acts causally upstream of or within ammonium homeostasis [mutant phenotype: PMID 23594610]
Other statements:
- rhcgb (located in membrane) [sequence similarity: PMID 17686885]